A compound

[Properties]
Formula: C15H22O
Exact mass: 218.1671
Mol weight: 218.3346

[Classification]
Phytochemical compounds > Terpenoids > Sesquiterpenoids (C15) > Farnesenes

This compound is Dendrolasin.
KEGG compound C16779

[Cross-references]
CAS: 23262-34-2
PubChem: 96023303
ChEBI: 80721
KNApSAcK: C00011445
NIKKAJI: J16.577H
